ribose-1-arsenate (cpd28038) in ModelSEED biochemistry

formula C5H9AsO8, charge -2, mass 274.0; SMILES O=[As]([O-])([O-])O[C@H]1O[C@H](CO)[C@@H](O)[C@H]1O; InChIKey RYJJOMQPAAUFBF-TXICZTDVSA-L

MetaCyc RIBOSE-1-ARSENATE

Formed in:
- Arsenate + Purine-Ribonucleosides <=> H+ + Purine-Bases + ribose-1-arsenate (rxn24218, EC 2.4.2.1)
Consumed in:
- H+ + Dihydrolipoate + ribose-1-arsenate => Arsenite + (R)-Lipoic acid + RIBOSE (rxn24223)
- H+ + Dihydrolipoate + ribose-1-arsenate => Lipoate + Arsenite + Ribose (rxn30882)
- H+ + Dihydrolipoate + ribose-1-arsenate => Arsenite + (R)-Lipoic acid + beta-D-Ribofuranose (rxn37275)
- H+ + Dihydrolipoate + ribose-1-arsenate => D-Ribose + Arsenite + (R)-Lipoic acid (rxn43590)